Anaerobic metabolism promotes breast cancer survival via Histone-3 Lysine-18 lactylation mediating PPARD axis
Anaerobic metabolism promotes breast cancer survival via Histone-3 Lysine-18 lactylation mediating PPARD axis. Ying Xu, et al. Cell Death Discov. 2025;11(NA). PMC11807217, F8

The mechanism simulation diagram of H3K18la mediating the PPARD/AKT signaling pathway

Possible Homo sapiens genes, matched automatically to the figure's text: ILK, TF, CDK4, CDK6, PPARD, BAX
